Relations of Homo sapiens ST3GAL1 in Recon X, through Pathway Commons
These relations were computed from reaction records, so a cited paper may support only one of the underlying steps.

ST3GAL1 catalyses a step that follows the step catalysed by B4GALT1 [PMID 1903938, 3094506, 3144273, 7901202, 8027041, 8288606 and 6 more]; B4GALT5 [PMID 1903938, 3094506, 3144273, 7901202, 8027041, 8288606 and 6 more]; C1GALT1 [PMID 8027041, 10504389, 11677243]; GCNT1 [PMID 7901202, 8027041, 8288606, 8920913, 9915862, 10504389 and 1 more]; GCNT3 [PMID 7901202, 8027041, 8288606, 8920913, 9915862, 10504389 and 1 more]; GCNT4 [PMID 7901202, 8027041, 8288606, 8920913, 9915862, 10504389 and 1 more]; SLC35A1 [PMID 7901202, 8027041, 8288606, 8333853, 8611500, 8920913 and 7 more].
ST3GAL1 catalyses a step that precedes the step catalysed by B3GNT2 [PMID 7901202, 8027041, 8288606, 8920913, 9405606, 10504389 and 6 more]; B3GNT3 [PMID 7901202, 8027041, 8288606, 8920913, 9405606, 10504389 and 6 more]; B3GNT4 [PMID 7901202, 8027041, 8288606, 8920913, 9405606, 10504389 and 6 more]; B3GNT7 [PMID 7901202, 8027041, 8288606, 8920913, 9405606, 10504389 and 6 more]; B3GNT8 [PMID 7901202, 8027041, 8288606, 8920913, 9405606, 10504389 and 6 more]; B3GNTL1 [PMID 7901202, 8027041, 8288606, 8920913, 9405606, 10504389 and 6 more]; B4GALT1 [PMID 1903938, 3094506, 3144273, 7901202, 8027041, 8288606 and 5 more]; B4GALT5 [PMID 1903938, 3094506, 3144273, 7901202, 8027041, 8288606 and 5 more]; B4GAT1 [PMID 7901202, 8027041, 8288606, 8920913, 9405606, 10504389 and 6 more]; CHPT1 [PMID 7901202, 8027041, 8288606, 8920913, 10191259, 10504389 and 1 more]; SLC35A1 [PMID 7901202, 8027041, 8288606, 8333853, 8611500, 8920913 and 7 more]; ST6GALNAC1 [PMID 8027041, 10504389, 10536037].
ST3GAL1 controls consumption of CMP-N-acetyl-beta-neuraminate(2-) [PMID 7901202, 8027041, 8288606, 8333853, 8611500, 8920913 and 4 more]; beta-D-galactosyl-(1->3)-N-acetyl-D-galactosaminyl group [PMID 8027041, 10504389]; beta-D-galactosyl-1,3-(N-acetyl-beta-D-glucosaminyl-1,6)-N-acetyl-D-galactosaminyl group [PMID 7901202, 8027041, 8288606, 8920913, 10504389].
ST3GAL1 controls production of alpha-N-acetylneuraminyl-(2->3)-beta-D-galactosyl-(1->3)-N-acetyl-alpha-D-galactosaminyl group [PMID 8027041, 10504389]; cytidine 5'-monophosphate(2-) [PMID 7901202, 8027041, 8288606, 8333853, 8611500, 8920913 and 3 more].